RAPSN: pathway-derived functional interactions
Reactome functional interaction network. Organism: Homo sapiens.

- RAPSN acts on [activation, same complex, shared input] JAK2.
- RAPSN is functionally linked, without direction, to [same complex, same reaction] CHRM1, CHRNA1.
- RAPSN is functionally linked, without direction, to [same complex, shared input] AGRN, ARHGEF6, ARHGEF7, DAG1, DMD, ITGB1, LAMA3, LAMA5, LAMC1, LAMC2, PAK2, PAK3, PAK4, PAK5, PAK6.
- RAPSN is functionally linked, without direction, to [same complex] CHRNG, MUSK.